# sax
Organism: Drosophila melanogaster

Ligands in cell-cell communication lists:
- dpp (Protein decapentaplegic): listed by FlyPhoneDB, FlyPhoneDB2; TGF beta signaling pathway; high rank; annotation
- gbb (Protein 60A): listed by FlyPhoneDB, FlyPhoneDB2; TGF beta signaling pathway; high rank; annotation
- mav: listed by FlyPhoneDB, FlyPhoneDB2; TGF beta signaling pathway; high rank; annotation
- scw (Protein screw): listed by FlyPhoneDB, FlyPhoneDB2; TGF beta signaling pathway; high rank; annotation
- BthD (Selenoprotein BthD): listed by FlyPhoneDB2; other; low rank; prediction
- CG16995: listed by FlyPhoneDB2; other; low rank; prediction
- CG4267: listed by FlyPhoneDB2; other; low rank; prediction
- Drs (Drosomycin): listed by FlyPhoneDB2; other; low rank; prediction
- GIIIspla2: listed by FlyPhoneDB2; other; low rank; prediction
- Ilp4 (Insulin-like peptide 4): listed by FlyPhoneDB2; other; low rank; prediction
- myo: listed by FlyPhoneDB2; other; moderate rank; prediction